Automatic matches of the figure's words to Homo sapiens gene names (unchecked): NOX4, TERC, POT1, DKC1, TERT, TPP1
Automatic matches of the figure's words to Mus musculus gene names (unchecked): Nox4, Terc, Dkc1, Tert, Tpp1

Caption: Telomere attrition and mitochondrial dysfunction drive cellular senescence in lung fibrosis.Telomere attrition due to mutations in telomere genes (TERC, TERT) leads to the activation of the DNA-Damage Response (DDR) pathway, which drives p53-mediated cell cycle arrest and cellular senescence of type II alveolar epithelial cells (AEC2). In addition, PINK1 deficiency in AEC2 cells leads to mitochondrial dysfunction and in these cells. Senescent AEC2 cells are characterized by a senescence-associated secretory phenotype (SASP), which can spread cellular senescence to other AEC2 cells and myofibroblasts. In addition, the SASP has pro-fibrotic factors such as TGFβ1 and mitoDAMPs (such as IL6, mtDNA), which promote the activation of scar-forming myofibroblasts and the development of lung fibrosis. In addition, mitochondrial dysfunction can also drive cellular senescence in myofibroblasts in a NAPDH oxidase 4 (NOX4)/reactive oxygen species (ROS)- and p16-dependent manner by preventing mitophagy and promoting metabolic reprogramming in these cells. Damaged mitochondria in senescent myofibroblasts are characterized by increased levels of pro-apoptotic factors, thus increasing their apoptotic priming. Accordingly, senescent myofibroblasts upregulate expression of pro-survival mitochondrial proteins such as BCL-2, BCL-XL and BCL-W, which block pro-apoptotic signaling and ensure survival of senescent myofibroblasts.
Paper: Senotherapeutics: Targeting senescence in idiopathic pulmonary fibrosis. Wolfgang Merkt, et al. Semin Cell Dev Biol. ;101:104-110. PMC7913053, F1
Pathway figure: Senotherapeutics: Targeting senescence in idiopathic pulmonary fibrosis
